Pathway figure: Sulforaphane enriched transcriptome of lung mitochondrial energy metabolism and provided pulmonary injury protection via Nrf2 in mice
Paper: Sulforaphane enriched transcriptome of lung mitochondrial energy metabolism and provided pulmonary injury protection via Nrf2 in mice. Hye-Youn Cho, et al. Toxicol Appl Pharmacol. 2019 Feb 1;364:29-44. PMC6658087, F9
Candidate Homo sapiens genes, from OCR of the figure and alias matching: KEAP1, FABP3, FABP4, SLC27A1, SLC2A4, SLC38A4, ACY1, MPC1, MPC2, HK2, TOMM5, TIMM23, MFN2, MTFP1, DNAJC15, SLC25A3, DNAJA3, TIMM50, SLC25A30, SLC25A51, CYC1, CYCS, SLC25A18, SLC25A22, CS, CCS

Caption: Dietary sulforaphane is known to stabilize cytoplasmic Nrf2 through Keap1 binding to inhibit Nrf2 ubiquitination for its proteasomal degradation. Stabilized Nrf2 may exert transcriptional activation of antioxidant response element (ARE)-responsive genes involved in redox regulation but also in fatty acid, glucose, and amino acid catabolism including enzymes and cellular transporters. Transcription activation then results in provision of metabolic substrates for mitochondrial machinery, tricarboxylic acid (TCA) cycle, fatty acid β-oxidation (FAO), and oxidative phosphorylation (OXPHOS) complex as well as mitochondrial symporters and transporters. Nrf2 may also directly upregulate ARE-bearing genes that encode these mitochondrial apparatus and mitochondrial quality control processes (i.e., mitophagy, biogenesis). Enhanced cyctochrome C (Cyc1) from OXPHOS is known to cause apoptosis, and ARE-responsive vasodilation and cardioprotective genes may protect pulmonary hypertension and vascular remodeling. Overall, sulforaphane-Nrf2 responses enrich mitochondrial bioenergetics to produce ATP on cellular demand but also facilitate other mitochondrial functions for cellular homeostasis against oxidative stress. Pathway analyses indicated that these Nrf2-dependently regulated lung genes are associated with pathways including peroxisome proliferator-activated receptor/retinoid X receptor (PPAR/RXR) activation, phosphatidylinositol 3- kinase (PI3K)/Akt signaling, which may modulate NF-κB and MAPK signaling cascade. Proteins and cellular processes predicted to be modulated by SFN-Nrf2 axis are highlighted in black.
